usp24 (ZFIN:ZDB-GENE-030131-4356)
Organism: Danio rerio
Type: Gene Ontology causal activity model

Annotated activities:
- usp24 acts causally upstream of or within central nervous system morphogenesis [mutant phenotype: PMID 20040115]
- usp24 acts causally upstream of or within cranial skeletal system development [mutant phenotype: PMID 28450118]